# PyrR regulon

Organism: Mycobacterium sp. JLS
Source: RegPrecise 3
Regulator type: RNA regulatory element
Size: 7 genes in 1 operons
Method: comparative genomics reconstruction; positions are relative to the first gene's start codon

Regulated operons:
Operon pyrR-pyrB-pyrC-Mjls_2406-carA-carB-pyrF
  Element: CATCCTTTAACGATC... at -51 (score 25.8)
  pyrR (Mjls_2403): Uracil phosphoribosyltransferase (EC 2.4.2.9) / Pyrimidine operon regulatory protein PyrR
  pyrB (Mjls_2404): Aspartate carbamoyltransferase (EC 2.1.3.2)
  pyrC (Mjls_2405): Dihydroorotase (EC 3.5.2.3)
  Mjls_2406: Integral membrane protein
  carA (Mjls_2407): Carbamoyl-phosphate synthase small chain (EC 6.3.5.5)
  carB (Mjls_2408): Carbamoyl-phosphate synthase large chain (EC 6.3.5.5)
  pyrF (Mjls_2409): Orotidine 5'-phosphate decarboxylase (EC 4.1.1.23)

Biological process: Pyrimidine metabolism
Effector: PyrR
Regulator family: RF00515
Regulog: PyrR - Mycobacteriaceae
